Relations of Homo sapiens ZBTB5 in Comparative Toxicogenomics Database, through Pathway Commons
Pathway Commons computed the links between genes from records about chemicals. Many just mean that two genes share a chemical or a treatment in the cited papers.

ZBTB5 has its expression controlled by DDIT4-AS1 [PMID 33656867]; ESR2 [PMID 20404318].
ZBTB5 is affected by 17beta-estradiol [PMID 14699072, 20404318]; Aflatoxin B2 alpha [PMID 30157460]; N(alpha)-methyl-L-tryptophan [PMID 31054353]; aflatoxin B1 [PMID 30157460]; aristolochic acid A [PMID 33212167]; benzo[a]pyrene [PMID 26238291, 27901495, 30157460]; benzo[e]pyrene [PMID 30157460]; bisphenol A [PMID 31601247]; cisplatin [PMID 27392435]; copper(II) chloride [PMID 34921933]; copper(II) oxide [PMID 22077320]; doxorubicin [PMID 29803840]; ethyl methanesulfonate [PMID 23649840]; formaldehyde [PMID 23649840]; methapyrilene [PMID 30157460]; methyl methanesulfonate [PMID 23649840]; methylmercury chloride [PMID 28001369]; nickel atom [PMID 23195993]; ozone [PMID 35430440]; tert-butyl hydroperoxide [PMID 15336504]; urethane [PMID 28818685]; valproic acid [PMID 25979313, 28001369].